Pathway figure: Synthesis pathway of injectable CS/xyloglucan composite hydrogels designed for skin wound treatment in a mouse model [57]
Paper: Chitosan based smart injectable hydrogels for biomedical applications: A comprehensive review. Qamar Salamat, et al. Bioact Mater. 2026 Jan;55(NA). PMC12595387, F5

Caption: Synthesis pathway of injectable CS/xyloglucan composite hydrogels designed for skin wound treatment in a mouse model [57]. Copyright 2023. Reproduced with permission from Elsevier
